Reaction: 2 Na(+) (MNXM27) [side 1] + chloride (MNXM735978) [side 1] + L-serine (MNXM737787) [side 1] = 2 Na(+) (MNXM27) [side 2] + chloride (MNXM735978) [side 2] + L-serine (MNXM737787) [side 2]
Mass and charge balanced. Transport between compartments.
Compounds:
- Na(+) (MNXM27; chebi:29101), Na, charge 1, SMILES [Na+]
- chloride (MNXM735978; chebi:17996), Cl, charge -1, SMILES [Cl-]
- L-serine (MNXM737787; chebi:33384), C3H7NO3, charge 0, SMILES [NH3+][C@@H](CO)C(=O)[O-]

The same reaction in each source database:
- BiGG: Chloride [cytosol] + 2 Sodium [cytosol] + L-Serine [cytosol] = Chloride [extracellular] + 2 Sodium [extracellular] + L-Serine [extracellular]
- Rhea: L-serine(out) + chloride(out) + 2 Na(+)(out) = L-serine(in) + chloride(in) + 2 Na(+)(in)
- VMH: 2 Sodium [extracellular] + L-serine [extracellular] + Chloride [extracellular] => 2 Sodium [cytosol] + L-serine [cytosol] + Chloride [cytosol]

Names: Transport of L-Serine into the intestinal cells by ATB0 transporter

Source identifiers: BiGG SERATB0tc, Rhea 71315, VMH SERATB0tc
MetaNetX MNXR104333
